Purine catabolism pathway
Remodeling of whole-body lipid metabolism and a diabetic-like phenotype caused by loss of CDK1 and hepatocyte division. Jin Rong Ow, et al. eLife. 2020;9:e63835. PMC7771968, Figure 6—figure supplement 1

Metabolites that were increased in the metabolomics analysis of aged Cdk1 cKO mice are highlighted in red. Enzymes with known associations to liver metabolic disease are included. ADA: Adenosine deaminase. XDH: Xanthine dehydrogenase.

Candidate Homo sapiens genes, from OCR of the figure and alias matching: NT5C2, EMP2, BRAP, MFAP1, ADA, XDH
